Possible Homo sapiens genes, matched automatically to the figure's text: CYP27A1, CYP7B1, ABCB11, CLTA, GUCY2D, PTPRC, ANXA13, NR0B2, NR1H4, NFKB1, SLC10A1

Caption: IsA protects against HFD-induced NAFLD in mice by regulating BA metabolism. Red and blue arrows indicate upregulation and downregulation after IsA treatment, respectively. This effect potentially involves (1) induced hepatic alternative BA synthetic pathway to increase cholesterol consumption, (2) accelerated BA efflux and suppressed BA uptake in the liver by regulating BSEP and NTCP, and (3) increased BSH-containing gut bacteria to increase fecal BA excretion.
Paper: Ilexsaponin A1 Ameliorates Diet-Induced Nonalcoholic Fatty Liver Disease by Regulating Bile Acid Metabolism in Mice. Wen-wen Zhao, et al. Front Pharmacol. 2021;12:771976. PMC8712733, F5
Pathway figure: Ilexsaponin A1 Ameliorates Diet-Induced Nonalcoholic Fatty Liver Disease by Regulating Bile Acid Metabolism in Mice
